isobutyric acid
Danio rerio, Comparative Toxicogenomics Database, MeSH C020380

Effects on cell and tissue processes:
- [[[Polystyrenes results in increased abundance of Microplastics] co-treated with [Polystyrenes results in increased abundance of Microplastics analog]] affects metabolic process] which results in decreased abundance of isobutyric acid, in Intestines (PMID 38135083)
